Target: RPH3AL
Organism: Homo sapiens
Identifier: Q9UNE2
Protein name: Rab effector Noc2

Regulation collected from pathway and interaction resources:
1. TP53 (Cellular tumor antigen p53) induces transcription of RPH3AL [HTRI, HTRIdb, DoRothEA confidence D; PMID 16980608]
2. Binding partners, no direction known: RAB27A [BioGRID, HINT, HPRD; PMID 14593078, 33961781, 12578829]; RAB27B [HPRD, HuRI; PMID 12578829]; ZYX [HPRD, SPIKE; PMID 9367993, 16713569]

Intercellular roles and location: intracellular